Chlorophyll biosynthesis in Arabidopsis thaliana (Mouse-ear cress)

Class: Porphyrin-containing compound metabolism

Member: Chlorophyllide a oxygenase, chloroplastic, gene CAO (At1g44446), UniProt Q9MBA1, EC 1.14.13.122
  chlorophyllide a + 2 NADPH + 2 O2 + 2 H(+) = chlorophyllide b + 2 NADP(+) + 3 H2O [RHEA:30359] PMID:10758481
  Location: Plastid, chloroplast membrane; Peripheral membrane protein. Plastid, chloroplast thylakoid membrane; Peripheral membrane protein
Member: Magnesium-chelatase subunit ChlD, chloroplastic, gene CHLD (At1g08520), UniProt Q9SJE1, EC 6.6.1.1
  protoporphyrin IX + Mg(2+) + ATP + H2O = Mg-protoporphyrin IX + ADP + phosphate + 3 H(+) [RHEA:13961]
  Location: Plastid, chloroplast
Member: Chlorophyll synthase, chloroplastic, gene CHLG (At3g51820), UniProt Q38833, EC 2.5.1.62
  phytyl diphosphate + chlorophyllide a + H(+) = chlorophyll a + diphosphate [RHEA:17317]
  Location: Plastid, chloroplast membrane; Multi-pass membrane protein
  Function: Involved in one of the last steps of the biosynthesis of chlorophyll a. Catalyzes the esterification of chlorophillide a or b with a preference for geranylgeranyldiphosphate (GGPP) rather than for phytyldiphosphate (PhyPP).
Member: Magnesium-chelatase subunit ChlH, chloroplastic, gene CHLH (At5g13630), UniProt Q9FNB0, EC 6.6.1.1
  protoporphyrin IX + Mg(2+) + ATP + H2O = Mg-protoporphyrin IX + ADP + phosphate + 3 H(+) [RHEA:13961]
  Location: Plastid, chloroplast stroma. Plastid, chloroplast membrane; Peripheral membrane protein; Stromal side. Plastid, chloroplast membrane; Peripheral membrane protein; Cytoplasmic side
Member: Magnesium-chelatase subunit ChlI-1, chloroplastic, gene CHLI1 (At4g18480), UniProt P16127, EC 6.6.1.1
  protoporphyrin IX + Mg(2+) + ATP + H2O => Mg-protoporphyrin IX + ADP + phosphate + 3 H(+) [RHEA:13961] PMID:11842180
  Regulation: Redox regulation; active in reducing conditions, inactive in oxidizing conditions. Thioredoxins f and m mediate the reversible reductive activation of oxidized CHLI1.
  Location: Plastid, chloroplast
  Function: Involved in chlorophyll biosynthesis. Catalyzes the insertion of magnesium ion into protoporphyrin IX to yield Mg-protoporphyrin IX. The magnesium-chelatase is a complex of three subunits, CHLI, CHLD and CHLH. The reaction takes place in two steps, with an ATP-dependent activation followed by an ATP-dependent chelation step. Possesses high affinity for ATP and may play a major role in chlorophyll biosynthesis. Does not bind abscisic acid (ABA), but is a positive regulator of ABA signaling (PubMed:11842180, PubMed:15815918, PubMed:17472958, PubMed:18846282, PubMed:23011401). May be involved in ABA signaling in the control of stomatal aperture, but does not seem to have an effect on ABA-induced gene expression (PubMed:24840863).
Member: Magnesium-chelatase subunit ChlI-2, chloroplastic, gene CHLI2 (At5g45930), UniProt Q5XF33, EC 6.6.1.1
  protoporphyrin IX + Mg(2+) + ATP + H2O = Mg-protoporphyrin IX + ADP + phosphate + 3 H(+) [RHEA:13961]
  Regulation: Redox regulation; active in reducing conditions, inactive in oxidizing conditions. Thioredoxins f and m mediate the reversible reductive activation of oxidized CHLI2.
  Location: Plastid, chloroplast
  Function: Involved in chlorophyll biosynthesis. Catalyzes the insertion of magnesium ion into protoporphyrin IX to yield Mg-protoporphyrin IX. The reaction takes place in two steps, with an ATP-dependent activation followed by an ATP-dependent chelation step. Possesses low affinity for ATP and may play a limited role in chlorophyll biosynthesis, and contributes to the assembly of the Mg-chelatase complex.
Member: Magnesium protoporphyrin IX methyltransferase, chloroplastic, gene CHLM (At4g25080), UniProt Q9SW18, EC 2.1.1.11
  Mg-protoporphyrin IX + S-adenosyl-L-methionine = Mg-protoporphyrin IX 13-monomethyl ester + S-adenosyl-L-homocysteine [RHEA:17809] PMID:11784318
  Regulation: Regulated by the folate status via an increased concentration of S-adenosyl-homocysteine (AdoHcy), a potent inhibitor of most AdoMet-dependent methyltransferases.
  Location: Plastid, chloroplast membrane; Peripheral membrane protein. Plastid, chloroplast thylakoid membrane; Peripheral membrane protein
Member: Geranylgeranyl diphosphate reductase, chloroplastic, gene CHLP (At1g74470), UniProt Q9CA67, EC 1.3.1.83
  phytyl diphosphate + 3 NADP(+) = geranylgeranyl diphosphate + 3 NADPH + 3 H(+) [RHEA:26229]
  Location: Plastid, chloroplast membrane
Member: Coproporphyrinogen-III oxidase 1, chloroplastic, gene CPX1 (At1g03475), UniProt Q9LR75, EC 1.3.3.3
  coproporphyrinogen III + O2 + 2 H(+) = protoporphyrinogen IX + 2 CO2 + 2 H2O [RHEA:18257]
  Location: Plastid, chloroplast. Plastid
Member: Coproporphyrinogen-III oxidase 2, chloroplastic, gene CPX2 (At4g03205), UniProt Q93Z96, EC 1.3.3.3
  coproporphyrinogen III + O2 + 2 H(+) = protoporphyrinogen IX + 2 CO2 + 2 H2O [RHEA:18257]
  Location: Plastid, chloroplast
  Function: Key enzyme in heme biosynthesis. Catalyzes the oxidative decarboxylation of propionic acid side chains of rings A and B of coproporphyrinogen III (By similarity).
Member: Magnesium-protoporphyrin IX monomethyl ester [oxidative] cyclase, chloroplastic, gene CRD1 (At3g56940), UniProt Q9M591, EC 1.14.13.81
  Mg-protoporphyrin IX 13-monomethyl ester + 3 NADPH + 3 O2 + 2 H(+) = 3,8-divinyl protochlorophyllide a + 3 NADP(+) + 5 H2O [RHEA:33235] PMID:14673103
  Cofactors: Fe cation
  Location: Plastid, chloroplast inner membrane; Peripheral membrane protein. Plastid, chloroplast thylakoid membrane; Peripheral membrane protein
  Evidence for the pathway: experimental (PMID:14673103)
Member: Divinyl chlorophyllide a 8-vinyl-reductase, chloroplastic, gene DVR (At5g18660), UniProt Q1H537, EC 1.3.1.75
  protochlorophyllide a + NADP(+) = 3,8-divinyl protochlorophyllide a + NADPH + H(+) [RHEA:48884] PMID:15632054, PMID:17991629
  Location: Plastid, chloroplast
Member: Glutamate-1-semialdehyde 2,1-aminomutase 1, chloroplastic, gene GSA1 (At5g63570), UniProt P42799, EC 5.4.3.8
  (S)-4-amino-5-oxopentanoate = 5-aminolevulinate [RHEA:14265] PMID:7908550
  Cofactors: pyridoxal 5'-phosphate
  Location: Plastid, chloroplast
  Function: Transaminase converting glutamate 1-semialdehyde (GSA) to 5-aminolevulinate (ALA). Involved in the biosynthesis of tetrapyrroles.
  Evidence for the pathway: experimental (PMID:7908550)
Member: Glutamate-1-semialdehyde 2,1-aminomutase 2, chloroplastic, gene GSA2 (At3g48730), UniProt Q42522, EC 5.4.3.8
  (S)-4-amino-5-oxopentanoate = 5-aminolevulinate [RHEA:14265]
  Cofactors: pyridoxal 5'-phosphate
  Location: Plastid, chloroplast
  Evidence for the pathway: by similarity
Member: Glutamyl-tRNA reductase 1, chloroplastic, gene HEMA1 (At1g58290), UniProt P42804, EC 1.2.1.70
  (S)-4-amino-5-oxopentanoate + tRNA(Glu) + NADP(+) = L-glutamyl-tRNA(Glu) + NADPH + H(+) [RHEA:12344] PMID:7908550
  Regulation: Negatively regulated by FLU and heme.
  Location: Plastid, chloroplast membrane
Member: Glutamyl-tRNA reductase 2, chloroplastic, gene HEMA2 (At1g09940), UniProt P49294, EC 1.2.1.70
  (S)-4-amino-5-oxopentanoate + tRNA(Glu) + NADP(+) = L-glutamyl-tRNA(Glu) + NADPH + H(+) [RHEA:12344]
  Location: Plastid, chloroplast
Member: Probable glutamyl-tRNA reductase 3, chloroplastic, gene HEMA3 (At2g31250), UniProt Q9SJX1, EC 1.2.1.70
  (S)-4-amino-5-oxopentanoate + tRNA(Glu) + NADP(+) = L-glutamyl-tRNA(Glu) + NADPH + H(+) [RHEA:12344]
  Location: Plastid, chloroplast
Member: Delta-aminolevulinic acid dehydratase 1, chloroplastic, gene HEMB1 (At1g69740), UniProt Q9SFH9, EC 4.2.1.24
  2 5-aminolevulinate = porphobilinogen + 2 H2O + H(+) [RHEA:24064]
  Cofactors: Mg(2+)
  Location: Plastid, chloroplast
  Function: Catalyzes an early step in the biosynthesis of tetrapyrroles. Binds two molecules of 5-aminolevulinate per subunit, each at a distinct site, and catalyzes their condensation to form porphobilinogen (By similarity).
Member: Probable delta-aminolevulinic acid dehydratase 2, chloroplastic, gene HEMB2 (At1g44318), UniProt Q94LA4, EC 4.2.1.24
  2 5-aminolevulinate = porphobilinogen + 2 H2O + H(+) [RHEA:24064]
  Cofactors: Mg(2+)
  Location: Plastid, chloroplast
Member: Porphobilinogen deaminase, chloroplastic, gene HEMC (At5g08280), UniProt Q43316, EC 2.5.1.61
  4 porphobilinogen + H2O => hydroxymethylbilane + 4 NH4(+) [RHEA:13185] PMID:8192681
  Cofactors: dipyrromethane
  Regulation: Inhibited by NH(3), heavy-metal ions, hydroxylamine and 2-bromoporphobilinogen. Not inhibited by N-ethylmaleimide.
  Location: Plastid, chloroplast
  Function: Tetrapolymerization of the monopyrrole PBG into the hydroxymethylbilane pre-uroporphyrinogen in several discrete steps.
Member: Uroporphyrinogen decarboxylase 1, chloroplastic, gene HEME1 (At3g14930), UniProt Q93ZB6, EC 4.1.1.37
  uroporphyrinogen III + 4 H(+) = coproporphyrinogen III + 4 CO2 [RHEA:19865]
  Location: Plastid, chloroplast
  Function: Catalyzes the decarboxylation of four acetate groups of uroporphyrinogen-III to yield coproporphyrinogen-III.
Member: Uroporphyrinogen decarboxylase 2, chloroplastic, gene HEME2 (At2g40490), UniProt O22886, EC 4.1.1.37
  uroporphyrinogen III + 4 H(+) = coproporphyrinogen III + 4 CO2 [RHEA:19865]
  Location: Plastid, chloroplast
  Function: Catalyzes the decarboxylation of four acetate groups of uroporphyrinogen-III to yield coproporphyrinogen-III.
Member: Isopentenyl-diphosphate Delta-isomerase I, chloroplastic, gene IPP1 (At5g16440), UniProt Q38929, EC 5.3.3.2
  isopentenyl diphosphate = dimethylallyl diphosphate [RHEA:23284]
  Cofactors: Mg(2+)
  Location: [Isoform 1]: Plastid, chloroplast. [Isoform 2]: Cytoplasm
Member: Isopentenyl-diphosphate Delta-isomerase II, chloroplastic, gene IPP2 (At3g02780), UniProt Q42553, EC 5.3.3.2
  isopentenyl diphosphate = dimethylallyl diphosphate [RHEA:23284]
  Cofactors: Mg(2+)
  Location: Plastid, chloroplast
  Function: Catalyzes the 1,3-allylic rearrangement of the homoallylic substrate isopentenyl (IPP) to its highly electrophilic allylic isomer, dimethylallyl diphosphate (DMAPP).
Member: Protochlorophyllide reductase A, chloroplastic, gene PORA (At5g54190), UniProt Q42536, EC 1.3.1.33
  protochlorophyllide a + NADPH + H(+) => chlorophyllide a + NADP(+) [RHEA:11132] PMID:22278767
  Location: Plastid, chloroplast
Member: Protochlorophyllide reductase B, chloroplastic, gene PORB (At4g27440), UniProt P21218, EC 1.3.1.33
  chlorophyllide a + NADP(+) = protochlorophyllide a + NADPH + H(+) [RHEA:11132]
  Location: Plastid, chloroplast outer membrane. Plastid, chloroplast thylakoid membrane
Member: Protochlorophyllide reductase C, chloroplastic, gene PORC (At1g03630), UniProt O48741, EC 1.3.1.33
  chlorophyllide a + NADP(+) = protochlorophyllide a + NADPH + H(+) [RHEA:11132]
  Location: Plastid, chloroplast membrane
  Function: Phototransformation of protochlorophyllide (Pchlide) to chlorophyllide (Chlide).
Member: Protoporphyrinogen oxidase 1, chloroplastic, gene PPOX1 (At4g01690), UniProt P55826, EC 1.3.3.4
  protoporphyrinogen IX + 3 O2 = protoporphyrin IX + 3 H2O2 [RHEA:25576] PMID:8982084
  Cofactors: FAD
  Regulation: Inhibited by acifluorfen.
  Location: Plastid, chloroplast
  Function: Catalyzes the 6-electron oxidation of protoporphyrinogen-IX to form protoporphyrin-IX.
Member: Protoporphyrinogen oxidase 2, chloroplastic/mitochondrial, gene PPOX2 (At5g14220), UniProt Q8S9J1, EC 1.3.3.4
  protoporphyrinogen IX + 3 O2 = protoporphyrin IX + 3 H2O2 [RHEA:25576]
  Cofactors: FAD
  Location: Plastid, chloroplast. Mitochondrion
  Function: Catalyzes the 6-electron oxidation of protoporphyrinogen-IX to form protoporphyrin-IX.
Member: Uroporphyrinogen-III synthase, chloroplastic, gene UROS (At2g26540), UniProt O48721, EC 4.2.1.75
  hydroxymethylbilane = uroporphyrinogen III + H2O [RHEA:18965] PMID:18042043
  Location: Plastid, chloroplast
  Evidence for the pathway: experimental (PMID:18042043)
